HNRNPA2B1
Type: protein
Organism: Homo sapiens
Identifier: P22626
Protein name: Heterogeneous nuclear ribonucleoproteins A2/B1

Curated causal relations that act on it:
1. MYC (Myc proto-oncogene protein) increases the expression of HNRNPA2B1 by transcriptional regulation.
  Evidence (PMID 20010808; Homo sapiens): We also demonstrate that the oncogenic transcription factor c-Myc upregulates transcription of PTB, hnRNPA1 and hnRNPA2,
2. FUS (RNA-binding protein FUS) represses the expression of HNRNPA2B1 by post transcriptional regulation (indirect).
  Evidence (PMID 28515487; Mus musculus): This conclusion is also supported by the analysis of alternative splicing events in hFUS+/+; Smn+/− mice. As shown in Fig. 6b, the splicing of Dusp22, Mphosph9, Adarb1, hnRNP A2/B1, Gria4, Vps16, Atxn2 and Agrin, which are significantly affected in hFUS+/+ mice, is not further modified by SMN decrease